Curated chemical-gene interactions, Comparative Toxicogenomics Database
Organism: Luidia clathrata

Effects on cell and tissue processes:
- the compound results in increased oocyte maturation, in Oocytes (PMID 6094288)

Compound: Mitoguazone (MeSH D008935)
